A reactive oxygen species activation mechanism contributes to JS-K-induced apoptosis in human bladder cancer cells
A reactive oxygen species activation mechanism contributes to JS-K-induced apoptosis in human bladder cancer cells. Mingning Qiu, et al. Sci Rep. 2015;5:15104. PMC4602210, F7

JS-K-induced bladder cancer cell apoptosis via the activation of cytochrome c, caspase-3/7 and AIF suppression of mitochondrial membrane potential and ATP. The production of ROS increased, which eventually led to apoptosis.
